# NADH oxidase (H2O2-forming)
KEGG ortholog K17870
Symbol: nox1
EC: 1.6.3.3
